Network: MV V to TLR7/9-IRF7 signaling pathway
KEGG network element N00691, Homo sapiens
Type: Pathogen

[Definition]
V -| IRF7

[Steps]
1) V inhibits IRF7.

[Perturbants]
  K22281 (V)  V; measles non-structural protein V

[Genes]
  IRF7; interferon regulatory factor 7 (GeneID 3665)

[Network maps]
  TLR signaling (nt06517)
  Measles virus (MV) (nt06169)

[Pathways]
  Measles (hsa05162)

[Diseases]
  Measles (H00394)

[References]
  Jiang Y et al. Host-Pathogen Interactions in Measles Virus Replication and Anti-Viral Immunity. Viruses 8:308 (2016) doi:10.3390/v8110308
  Pfaller CK and Conzelmann KK. Measles virus V protein is a decoy substrate for IkappaB kinase alpha and prevents Toll-like receptor 7/9-mediated interferon induction. J Virol 82:12365-73 (2008) doi:10.1128/JVI.01321-08
